drd2a (ZFIN:ZDB-GENE-021119-2)
GO-CAM causal activity model. Organism: Danio rerio.

Annotated activities:
- drd2a has dopamine neurotransmitter receptor activity, coupled via Gi/Go [PMID 15188433]
- drd2a acts causally upstream of or within G protein-coupled dopamine receptor signaling pathway [PMID 15188433]
Other statements:
- drd2a (located in membrane) [PMID 15188433]